# C1x-C1y:*-O1a:C2y+N1y-C2y+N1y
KEGG reaction class RC01592 (atom-type changes at the reaction centre, the different atoms and the matched atoms)

## Substrate-product pairs
Vomilenine / Vinorine

## Reactions
Vinorine + [Reduced NADPH---hemoprotein reductase] + Oxygen <=> Vomilenine + [Oxidized NADPH---hemoprotein reductase] + H2O (R05877)

## Pathways
Indole alkaloid biosynthesis (rn00901)
Metabolic pathways (rn01100)
Biosynthesis of secondary metabolites (rn01110)

## Orthologs
vinorine hydroxylase [EC:1.14.14.104] (K22326)
